3-acetylneosolaniol (cpd34354) in ModelSEED biochemistry

formula C21H28O9, charge 0, mass 424.447; SMILES CC(=O)OC[C@]12C[C@H](O)C(C)=C[C@H]1O[C@@H]1[C@H](OC(C)=O)[C@@H](OC(C)=O)[C@]2(C)C12CO2; InChIKey ILEMKIHPSTWKCL-NCHBFNGESA-N

MetaCyc CPD-18414

Formed in:
- O2 + Reduced flavin + 3,4,15-triacetoxyscirpenol <=> H2O + H+ + Flavin + 3-acetylneosolaniol (rxn47546)
Consumed in:
- Isovaleryl-CoA + 3-acetylneosolaniol <=> CoA + 3-acetyl T-2 (rxn45337)